Relations of Homo sapiens ZNF195 in Comparative Toxicogenomics Database, through Pathway Commons
This database curates links between chemicals and genes. Its gene-to-gene pairs are inferred by rule, often only because both genes are linked to the same chemical, so the cited papers may not show a direct effect.

ZNF195 has its expression controlled by INS [PMID 28628672].
ZNF195 is affected by 3-isobutyl-1-methyl-7H-xanthine [PMID 28628672]; 4,4'-sulfonyldiphenol [PMID 28628672]; Arsenic [PMID 25304211]; Selenium [PMID 19244175]; Vitamin E [PMID 19244175]; aflatoxin B1 [PMID 21641981, 22100608, 27153756]; all-trans-retinoic acid [PMID 23724009]; atrazine [PMID 22378314]; benzo[a]pyrene [PMID 22316170, 27901495]; cisplatin [PMID 19561079, 27392435]; copper(II) sulfate [PMID 19549813]; crotonaldehyde [PMID 20471460]; cyclosporin A [PMID 25562108]; dexamethasone [PMID 28628672]; dicrotophos [PMID 28302478]; doxorubicin [PMID 29803840]; ethyl methanesulfonate [PMID 23649840]; formaldehyde [PMID 20655997, 23649840]; gallic acid [PMID 34408198]; geraniol [PMID 27683099]; indometacin [PMID 28628672]; methyl methanesulfonate [PMID 23649840]; methylmercury chloride [PMID 23179753]; nickel atom [PMID 25583101]; ochratoxin A [PMID 30559759].
ZNF195 is affected by sunitinib [PMID 31533062]; tunicamycin [PMID 22378314].